RRP36: pathway-derived functional interactions
Reactome functional interaction network. Organism: Homo sapiens.

RRP36 acts on [activation, same complex, shared input] BMS1, DCAF13, DDX47, DDX49, DDX52, DHX37, EMG1, FBL, IMP3, IMP4, KRR1, MPHOSPH10, NOC4L, NOP14, NOP56, NOP58, PDCD11, PWP2, RCL1, RRP9, SNU13, TBL3, UTP11, UTP14A, UTP20, UTP25, UTP3, UTP6, WDR3, WDR36, WDR46.
RRP36 acts on and is acted on by [activation, catalysis] XRN2.
RRP36 acts on and is acted on by [activation, same complex, shared input] FCF1, RPS14, RPS2, RPS6, RPS7, RPS9.
RRP36 is acted on by [activation, catalysis, same reaction] MTREX.
RRP36 is acted on by [activation, catalysis] EXOSC10, EXOSC5.
RRP36 is acted on by [activation, same complex, shared input] HEATR1, NOL11, UTP15, UTP4, WDR43, WDR75.
RRP36 is acted on by [activation] BOP1, FTSJ3, NIP7, NOL12, RBM28, RPS11, RPS13, RPS15A, RPS16, RPS23, RPS24, RPS27, RPS27L, RPS28, RPS3A, RPS5, RPS8, RRP1.
RRP36 is acted on by [catalysis] C1D, EXOSC1, EXOSC2, EXOSC3, EXOSC4, EXOSC6, EXOSC7, EXOSC8, EXOSC9, MPHOSPH6.
RRP36 is functionally linked, without direction, to [same complex, shared input] NOL6, RRP7A, UTP18.
RRP36 is functionally linked, without direction, to [same reaction] NCL.